Pathway: L-proline biosynthesis
Organism: Pseudomonas aeruginosa (strain ATCC 15692 / DSM 22644 / CIP 104116 / JCM 14847 / LMG 12228 / 1C / PRS 101 / PAO1)

Class: Amino-acid biosynthesis

Sub-pathway: L-glutamate 5-semialdehyde from L-glutamate
Step 1 of 2: Glutamate 5-kinase, gene proB (PA4565), UniProt Q9HVL9, EC 2.7.2.11
  L-glutamate + ATP = L-glutamyl 5-phosphate + ADP [RHEA:14877]
  Location: Cytoplasm
  Evidence for the pathway: by sequence model
Step 2 of 2: Gamma-glutamyl phosphate reductase, gene proA (PA4007), UniProt Q9HX20, EC 1.2.1.41
  L-glutamate 5-semialdehyde + phosphate + NADP(+) = L-glutamyl 5-phosphate + NADPH + H(+) [RHEA:19541]
  Location: Cytoplasm
  Function: Catalyzes the NADPH-dependent reduction of L-glutamate 5-phosphate into L-glutamate 5-semialdehyde and phosphate. The product spontaneously undergoes cyclization to form 1-pyrroline-5-carboxylate.
  Evidence for the pathway: by sequence model

Sub-pathway: L-proline from L-glutamate 5-semialdehyde
Step 1 of 1: Pyrroline-5-carboxylate reductase, gene proC (PA0393), UniProt P22008, EC 1.5.1.2
  L-proline + NADP(+) = (S)-1-pyrroline-5-carboxylate + NADPH + 2 H(+) [RHEA:14109] PMID:2107123
  L-proline + NAD(+) = (S)-1-pyrroline-5-carboxylate + NADH + 2 H(+) [RHEA:14105] PMID:2107123
  Location: Cytoplasm
  Evidence for the pathway: by sequence model
